Relations of Homo sapiens SNORA15 in Comparative Toxicogenomics Database, through Pathway Commons

SNORA15 is affected by 17beta-estradiol [PMID 31614463]; DDT [PMID 25014179]; versicolorin A [PMID 32106047].